arpc1b (ZFIN:ZDB-GENE-030131-7414)
Organism: Danio rerio
Type: Gene Ontology causal activity model

Annotated activities:
- arpc1b acts causally upstream of or within T cell differentiation [PMID 29127144]
- arpc1b acts causally upstream of or within thrombocyte differentiation [PMID 29127144]